Plata2010_P_falciparum_iTH366 (BioModels MODEL1007060000): AminoAcids GlySerMetabolism
Organism: Plasmodium falciparum
7 reactions and 10 genes.

1. GLYCL_mt, EC 1.4.4.2, 2.1.2.10, 1.8.1.4
   Glycine_C2H5NO2 + NAD+ + 5 6 7 8 Tetrahydrofolate => CO2_CO2 + 5 10 Methylenetetrahydrofolate + Nicotinamide adenine dinucleotide reduced + Ammonium_H4N  (mitochondria)
   Genes: (PF13_0345) and ((PF08_0066) or (PFL1550w))

2. 5-aminolevulinate_synthase, EC 2.3.1.37
   Glycine_C2H5NO2 + H_H + Succinyl CoA => 5 Amino 4 oxopentanoate + CO2_CO2 + CoA  (mitochondria)
   Genes: PFL2210w

3. glycine-tRNA_ligase, EC 6.1.1.14
   ATP_C10H12N5O13P3 + Glycine_C2H5NO2 + tRNA Gly R => AMP_C10H12N5O7P + Glycyl tRNA Gly + Diphosphate_HO7P2  (cytosol)
   Genes: PF14_0198

4. Serine-tRNA_ligase, EC 6.1.1.11
   ATP_C10H12N5O13P3 + L Serine + tRNA SeCys R => AMP_C10H12N5O7P + Diphosphate_HO7P2 + L Seryl tRNA Sec  (cytosol)
   Genes: (PF07_0073) or (PFL0770w)

5. Serine-tRNA_ligase, EC 6.1.1.11
   ATP_C10H12N5O13P3 + L Serine + tRNA Ser R => AMP_C10H12N5O7P + Diphosphate_HO7P2 + L Seryl tRNA Ser  (cytosol)
   Genes: (PF07_0073) or (PFL0770w)

6. PSP_Lp
   H2O_H2O + O Phospho L serine => Phosphate_HO4P + L Serine  (cytosol)
   Genes: PFI0880c

7. glycine_hydroxymethyltransferase, EC 2.1.2.1
   L Serine + 5 6 7 8 Tetrahydrofolate <=> Glycine_C2H5NO2 + H2O_H2O + 5 10 Methylenetetrahydrofolate  (cytosol)
   Genes: (PF14_0534) or (PFL1720w)